Guanfacine
Oryctolagus cuniculus, Comparative Toxicogenomics Database, MeSH D016316

Effects on cell and tissue processes:
- Guanfacine results in decreased regulation of blood pressure, in Cardiovascular System (PMID 3006469)
